Automatic matches of the figure's words to Homo sapiens gene names (unchecked): TNF, POMC, TYRP1, IL6, NFKB1, IDO1, CRH

Caption: Systemic inflammation contributes to cancer-related fatigue. Cancer and its treatments activate leukocytes, resulting in increased expression of the transcription factor NF-κB and production of pro-inflammatory mediators, such as interleukin-6 (IL-6), tumor necrosis factor-alpha (TNF-α), and interferon-gamma (IFN-γ). Dysregulation of the hypothalamic-pituitary-adrenal (HPA)-axis leads to altered release of cortisol; glucocorticoid receptor (GCR) function on leukocytes is also decreased. Inflammation in the periphery leads to inflammation in the central nervous system (CNS) through several immune-to-brain communication pathways. Signals from sensory nerves activate CNS cells such as microglia to produce pro-inflammatory cytokines, including IL-6, TNF-α, and interlukin-1 beta (IL-1β). These inflammatory mediators then impact neurons directly or indirectly through altered oligodendrocyte, astrocyte, and endothelial cell functions. Inflammation in the periphery also decreases the availability of precursors, such as tetrahydrobiopterin (BH4) required for the synthesis of the neurotransmitters dopamine (DA), norepinephrine (NE), and serotonin (5HT). Deficits in serotonin production also occur as tryptophan (Trp) is converted into kynurenine from an inflammation-mediated increase in indoleamine 2,3-dioxygenase (IDO). Kynurenine is further metabolized in the brain into neurotoxic kynurenine metabolites such as 3-hydroxy kynurenine and quinolinic acid. Dashed lines indicate a disrupted pathway. CRH: corticotropin release hormone; ACTH: adrenocorticotropic hormone
Paper: Exercise, inflammation, and fatigue in cancer survivors. Emily C.P. LaVoy, et al. Exerc Immunol Rev. ;22:82-93. PMC4755327, Figure 1
Pathway figure: Systemic inflammation contributes to cancer-related fatigue
